# ACAP3
Organism: Homo sapiens
Identifier: Q96P50
Protein name: Arf-GAP with coiled-coil, ANK repeat and PH domain-containing protein 3

Regulation collected from pathway and interaction resources:
1. CTCF (Transcriptional repressor CTCF) regulates transcription of ACAP3 [PAZAR, ReMap, DoRothEA confidence B; PMID 20219941]
2. E2F1 (Transcription factor E2F1) regulates transcription of ACAP3 [ENCODE-proximal, HOCOMOCO, PAZAR, ReMap, DoRothEA confidence B; PMID 21310950]
3. SMARCA4 (SWI/SNF-related matrix-associated actin-dependent regulator of chromatin subfamily A member 4) regulates transcription of ACAP3 [PAZAR; PMID 19505939]
4. Binding partners, no direction known: ACAP2 [HINT, IntAct; PMID 33961781, 35271311]; EIF6 [HPRD, SPIKE; PMID 16169070]; SLC35G2 [HPRD, SPIKE; PMID 16169070, 17145710]

Intercellular roles and location: intracellular